Reaction: 2,4,7,9-Tetrahydroxy-6-methyl-8-(2-methylbut-3-en-2-yl)-1-oxo-1H-phenalen-3-ol <-> (2'R)-Atrovenetin (SABIO-RK)

Penicillium herquei: Lyases (EC 4), phnH (A0A1S6PUA4). Source: Enzyme-Catalyzed Intramolecular Enantioselective Hydroalkoxylation (PMID 28240554).
  - 2,4,7,9-Tetrahydroxy-6-methyl-8-(2-methylbut-3-en-2-yl)-1-oxo-1H-phenalen-3-ol => (2'R)-Atrovenetin; recombinant; 28 °C; concentration(unknown compound) 2e-08 M, kcat/Km(2,4,7,9-Tetrahydroxy-6-methyl-8-(2-methylbut-3-en-2-yl)-1-oxo-1H-phenalen-3-ol) 2.167e+05 ± 2.333e+04 M^-1 s^-1, kcat 48.33 ± 5 s^-1, Km(2,4,7,9-Tetrahydroxy-6-methyl-8-(2-methylbut-3-en-2-yl)-1-oxo-1H-phenalen-3-ol) 0.000216 ± 1.9e-05 M, concentration(2,4,7,9-Tetrahydroxy-6-methyl-8-(2-methylbut-3-en-2-yl)-1-oxo-1H-phenalen-3-ol) 5e-05 to 0.002 M